Organism: Desulfovibrio vulgaris Hildenborough
Source: RegPrecise 3
Regulator type: RNA regulatory element
Size: 8 genes in 3 operons
Method: comparative genomics reconstruction; positions are relative to the first gene's start codon

Regulated operons:
- metE. Element: TATCAATATGGAGTG... at -322 (score 59). Genes: metE (DVU3371): 5-methyltetrahydropteroyltriglutamate--homocysteine methyltransferase (EC 2.1.1.14).
- nrdD-DVU2946. Element: TTCCCCGTCTGCTAT... at -348 (score 56.3). Genes: nrdD (DVU2947): Ribonucleotide reductase of class III (anaerobic), large subunit (EC 1.17.4.2); DVU2946: Hypothetical protein.
- cbiK-btuC-btuD-btuF-cbiL. Element: GCCTATGCCGCACGA... at -318 (score 93). Genes: cbiK (DVU0650): Sirohydrochlorin cobaltochelatase CbiK (EC 4.99.1.3); btuC (DVU0649): Vitamin B12 ABC transporter, permease component BtuC; btuD (DVU0648): Vitamin B12 ABC transporter, ATPase component BtuD; btuF (DVU0647): Vitamin B12 ABC transporter, B12-binding component BtuF; cbiL (DVU0646): Cobalt-precorrin-2 C20-methyltransferase (EC 2.1.1.130).

Regulon: Cobalamin regulon
Biological process: Cobalamin biosynthesis
Effector: Adenosylcobalamin
Regulator family: RF00174
Regulog: Cobalamin - Desulfovibrionales
